Danoprevir (USAN/INN)
KEGG drug D09884

Properties
  Formula: C35H46FN5O9S
  Exact mass: 731.3000
  Mol weight: 731.83

Efficacy
  Antiviral, Protease inhibitor

Targets
  HCV NS3/4A protease

Pathways of the targets
  Viral genome structure (ko03230)
  Viral replication (ko03240)
  Hepatitis C (ko05160)

Class
  Antiviral
  DG03198  Anti-HCV agent
  DG02001  HCV NS3/4A protease inhibitor

Classification
  Drug groups > Antiviral > DG03198  Anti-HCV agent > DG02001  HCV NS3/4A protease inhibitor > DG01815  Danoprevir
  Antimicrobials > Antivirals > Polyprotein cleavage inhibitor > HCV NS3/4A inhibitor

Comment
  Treatment of hepatitis C
  Chemical structure group: DG01815

Cross-references
  CAS: 850876-88-9
  PubChem: 135626636
  LigandBox: D09884
